Myd88 (MGI:MGI:108005)
GO-CAM causal activity model. Organism: Mus musculus.

Annotated activities:
- Myd88 acts causally upstream of or within response to lipopolysaccharide (occurs in fibroblast) [PMID 12855817]
- Myd88 acts causally upstream of or within immune response [PMID 11526399]
- Myd88 acts causally upstream of or within regulation of neutrophil migration [PMID 25084278]
- Myd88 acts causally upstream of or within cell surface receptor protein serine/threonine kinase signaling pathway [PMID 10465784]
- Myd88 acts causally upstream of or within inflammatory response [PMID 25084278]
- Myd88 acts causally upstream of or within response to virus [PMID 15800576]
- Myd88 acts causally upstream of or within regulation of gene expression [PMID 17475835]
- Myd88 acts causally upstream of or within positive regulation of chemokine production [PMID 12855817]
- Myd88 acts causally upstream of or within regulation of chemokine (C-X-C motif) ligand 2 production [PMID 25084278]
- Myd88 acts causally upstream of or within positive regulation of canonical NF-kappaB signal transduction [PMID 19265123]
- Myd88 acts causally upstream of or within positive regulation of JNK cascade [PMID 12855817]
- Myd88 acts causally upstream of or within MyD88-dependent toll-like receptor signaling pathway (occurs in macrophage) [PMID 14764662]
- Myd88 acts causally upstream of or within response to peptidoglycan [PMID 10607756]
- Myd88 acts causally upstream of or within response to molecule of fungal origin [PMID 12719478]
- Myd88 acts causally upstream of or within immunoglobulin mediated immune response [PMID 15800576]
- Myd88 acts causally upstream of or within regulation of tumor necrosis factor production [PMID 25084278]
- Myd88 acts causally upstream of or within positive regulation of tumor necrosis factor production [PMID 10607756, PMID 12719478]
- Myd88 acts causally upstream of or within establishment of endothelial intestinal barrier [PMID 22155109]
- Myd88 acts causally upstream of or within positive regulation of lymphocyte proliferation [PMID 10607756]
- Myd88 acts causally upstream of or within regulation of chemokine (C-X-C motif) ligand 1 production [PMID 25084278]
- Myd88 acts causally upstream of or within defense response to Gram-positive bacterium (input Staphylococcus aureus) [PMID 11067888]
- Myd88 acts causally upstream of or within regulation of interleukin-6 production [PMID 25084278]
- Myd88 acts causally upstream of or within type I interferon production [PMID 15800576]
- Myd88 acts causally upstream of or within lipopolysaccharide-mediated signaling pathway (occurs in fibroblast) [PMID 12855817]
- Myd88 acts causally upstream of or within induced systemic resistance [PMID 25084278]
- Myd88 acts causally upstream of or within positive regulation of interleukin-6 production [PMID 11067888]
- Myd88 acts causally upstream of or within regulation of cell population proliferation (occurs in intestine) [PMID 17615359]
- Myd88 acts causally upstream of or within cell surface receptor signaling pathway [PMID 12719478]
- Myd88 acts causally upstream of or within response to lipopolysaccharide (occurs in macrophage) [PMID 12872135]
- Myd88 has protein binding; input Tirap [PMID 11544529]
- Myd88 has protein binding; input Irf5 [PMID 16236719]
- Myd88 has protein binding; input Irf4 [PMID 16236719]
- Myd88 has protein binding; input Irf7 [PMID 16236719]
- Myd88 has protein binding; input Flii [PMID 19265123]
- Myd88 has protein binding; input Lrrfip2 [PMID 19265123]
- Myd88 has protein binding; input Lrrfip1 [PMID 19265123]
- Myd88 has signaling adaptor activity; part of positive regulation of canonical NF-kappaB signal transduction [PMID 12855817, PMID 16236719, PMID 21441935, PMID 9734363]
Other statements:
- Myd88 (located in cytoplasm) [PMID 10465784]